# COPZ1
Organism: Homo sapiens

Complexes listed under this subunit:
1. COPZ1 x2 [PDB; PDB:5mc7]
2. HT_DM_Cluster58: PGPEP1L, TMSB4Y, AKR1A1, NPC2, COPZ1, TMSB4X, TMSB10, PARK7, PGPEP1, COPZ2 [Compleat; PMID 22036573]